# EGLN1-LIMD1-VHL complex

Organism: Homo sapiens
Source: CORUM
Cell line: HEK293 cells; U2OS cells
Purification: coimmunoprecipitation; cosedimentation through density gradient
Reference: PMID 22286099

PHD2 (EGLN1) works in a complex with LIMD1 and VHL to facilitate proteasomal degradation of HIF-1alpha (PMID: 22286099).

Subunits (3):
- EGLN1 (egl-9 family hypoxia inducible factor 1): Egl nine homolog 1
- LIMD1 (LIM domain containing 1): LIM domain-containing protein 1
- VHL (von Hippel-Lindau tumor suppressor): von Hippel-Lindau disease tumor suppressor

Synonyms: PHD2-LIMD1-VHL complex
Functions: intracellular oxygen homeostasis; regulation of proteasomal protein catabolic process; regulation of cellular response to hypoxia; regulation of hypoxia-inducible factor-1alpha signaling pathway
